Relationship between lipid metabolism, energy metabolism, inflammation, and insulin resistance
The Role of Nutrition in the Prevention and Intervention of Type 2 Diabetes. Yajie Guo, et al. Front Bioeng Biotechnol. 2020;8:575442. PMC7523408, F2

Relationship between lipid metabolism, energy metabolism, inflammation, and insulin resistance. Lipid metabolism and energy metabolism disorder lead to inflammation and affect each other. These all contribute to insulin resistance. The underlying mechanisms include diacylglycerol (DAG), activate protein kinase C (PKC) and lipid accumulation, trigger the unfolded protein response (UPR) pathway, and result in insulin signaling inhibition; UPR affects hepatokine secretion to induce insulin resistance; inflammatory molecules such as tumor necrosis factor α (TNF-α), interleukin 6 (IL6), and monocyte chemotactic protein 1 (MCP1) activate c-Jun N-terminal kinase (JNK) and IκB kinase (IKK), which in turn impair insulin signaling; energy homeostasis disorder impairs β-cell functions, reduces PI3K signaling, and enhances gluconeogenic enzyme expressions, resulting in insulin resistance.
